SynGO synapse annotation of Chmp2b
GO-CAM causal activity model. Organism: Rattus norvegicus.
Rationale: CHMP2B is found in dendritic shafts and spines where it colocalizes with PSD-95 as observed using confocal microscopy. Immunogold EM revealed significantly increased immunoreactivity in spines, where particles arranged beneath the spine membrane around the PSD. Subcellular fractionation revealed enrichment in membranes and synaptoneurosomes and PSD fractions, but could be solubilized from the PSD fraction by using Sarkosyl. Immunoprecipitation of CHMP2B from synaptoneurosomes also precipitates PSD scaffolds and this was also confirmed by mass spectrometry.. Experimental description: M&M: -Pregnant Oncins France souche A (OFA; a substrain of Sprague Dawley) rats (Charles River) were used for primary neuron cultures, and 2-month-old OFA rats of both sexes were used for biochemical analysis of brain tissue. -Three-month-old male C57BL/6 mice and 1.3-month-old female Chmp2b KO mice(here called KD mice since knock-out is incomplete; Ghazi-Noori et al., 2012) or female WT littermates (on C57BL/6 background) were used for immunohistochemistry and electron microscopy (EM) studies. - From Belly et al., 2010, where shRNA was described: The shRNA targeted the rat CHMP2B sequence at positions 578-596 (5 - GACACTACAAACAATGCAG-3 ) according to Lee et al. (Lee et al., 2007) and the encoding oligonucleotide was cloned between the HindIII and BglII sites of pSuper- mCherry.

Annotated activities:
1. activity of Chmp2b [cell fractionation, cell-based assay, confocal microscopy, direct assay, electron microscopy, immunodetection assay, mass spectrometry, over expression analysis, qualitative western immunoblotting: PMID 25698751]
   occurs in: postsynaptic density (part of hippocampal formation) [PMID 25698751]

Gene products: Chmp2b